MNXR181237: alcohol dehydrogenase [NAD(P)+]

Reaction: NADH + Phellandral = (S)-cis-verbenol + NAD(+)
Not balanced or not checked.
Compounds:
- NADH (MNXM10; chebi:57945), C21H27N7O14P2, charge -2, SMILES NC(=O)C1=CN([C@@H]2O[C@H](COP(=O)([O-])OP(=O)([O-])OC[C@H]3O[C@@H](N4C=NC5=C4N=CN=C5N)[C@H](O)[C@@H]3O)[C@@H](O)[C@H]2O)C=CC1
- Phellandral (MNXM74856; chebi:167401), C10H16O, charge 0, SMILES CC(C)C1CC=C(C=O)CC1
- (S)-cis-verbenol (MNXM30094; chebi:233296), C10H16O, charge 0, SMILES CC1=C[C@H](O)[C@H]2C[C@@H]1C2(C)C
- NAD(+) (MNXM8; chebi:57540), C21H26N7O14P2, charge -1, SMILES NC(=O)C1=CC=C[N+]([C@@H]2O[C@H](COP(=O)([O-])OP(=O)([O-])OC[C@H]3O[C@@H](N4C=NC5=C4N=CN=C5N)[C@H](O)[C@@H]3O)[C@@H](O)[C@H]2O)=C1
EC numbers: 1.1.1.71 (alcohol dehydrogenase [NAD(P)(+)])

The same reaction in each source database:
- ModelSEED rxn35901 (alcohol dehydrogenase [NAD(P)+]; ALCOHOL-DEHYDROGENASE-NADP+-RXN.c.metaexp.CPD-12467_CPD-8832_NAD_NADH; alcohol dehydrogenase [NAD(P)]; alcohol:NAD(P)+ oxidoreductase; aldehyde reductase (NADPH/NADH); retinal reductase): NAD + H+ + (+)-cis-verbenol = NADH + 4-isopropylcyclohexenecarbaldehyde
